Pathway figure: On the effect of antiresorptive drugs on the bone remodeling of the mandible after dental implantation: a mathematical model
Paper: On the effect of antiresorptive drugs on the bone remodeling of the mandible after dental implantation: a mathematical model. Mehran Ashrafi, et al. Sci Rep. 2021;11:2792. PMC7854758, Figure 11
Automatic matches of the figure's words to Homo sapiens gene names (unchecked): FEA, CR2, PTH

Caption: Schematic representation of the bone remodeling model coupled with drug administration: (a) PK/PD models for denosumab (top) and for Ibandronate (bottom); (b) effect of the biochemical pathway and bone cells; (c) flowchart of mechano-biological response bone remodeling model.
